Automatic matches of the figure's words to Homo sapiens gene names (unchecked): SULT1A3, DNAJC22, ST8SIA4, BAK1

Caption: Stem-Cell-Triggered Immunity. Schematic diagram showing shoot apical meristem (A) protective and regulatory networks, driven by auxin and cytokinins (CKs). WUS and CLV3p mediated regulation play a pivotal role in maintaining a balance between proliferation and differentiation. CLV3p is perceived by the CLV-receptor complex and leads to maintenance of stem cell (left). There is an independent pathway where CLV3 also binds to FLS2 and activates innate immunity (right). This is analogous to typical bacterial flagellin perception mechanism, where flg22-FLS2 interaction triggers innate immunity in the leaf tissue (B) against infection with bacterial pathogens such as Pst DC3000 (C).
Paper: Stem-cell-triggered immunity safeguards cytokinin enriched plant shoot apexes from pathogen infection. Muhammad Naseem, et al. Front Plant Sci. 2014;5:588. PMC4214217, FIGURE 1
Pathway figure: Stem-Cell-Triggered Immunity
